Type: protein
Organism: Homo sapiens

Targets:
[this protein] up-regulates the activity of SIN3A by binding. PMID 11438660
[this protein] increases the expression of TGFBI by transcriptional regulation. PMID 18359287

Regulator: KLF10
Identifier: Q13118
Protein name: Krueppel-like factor 10